A biosynthetic gene cluster
Organism: Colletotrichum incanum (NCBI taxon 1573173)
Biosynthetic class: NRPS, Type I
Locus: LFIW01000394.1, positions 4237-22473
Annotation: completeness unknown, quality questionable.

Genes, in cluster order
CI238_12749 (KZL86693.1; 506 aa, - strand): cytochrome p450 family protein. predicted role: biosynthetic, additional; domains p450
CI238_12751 (KZL86692.1; 310 aa, - strand): hypothetical protein. predicted role: biosynthetic, additional; domains PF00561, Abhydrolase_6
CI238_12752 (KZL86691.1; 2420 aa, + strand): polyketide synthase. predicted role: biosynthetic; domain order PKS_KS(Iterative-KS) - PKS_AT - PKS_DH - PKS_ER - PKS_KR - PKS_PP

References: PMID 32663020, doi:10.1021/acs.orglett.0c01975

This cluster makes CIML B, CIML A, CIML D, CIML C (MIBiG BGC0002228).

Compounds
CIML B: SMILES O[C@@H](C/C=C/C(O1)=O)[C@@H]2[C@H](O2)[C@H](O)CCCCCCCCCCCCCC[C@H]1C; bioactivity: antifungal, antibacterial
CIML A: SMILES O[C@@H](C/C=C/C(O1)=O)/C=C/CCCCCCCCCCCCCCC[C@H]1C; bioactivity: antifungal, antibacterial
CIML D: SMILES C[C@@H]1CCCCCCCCCCCC[C@H](O)[C@H]2O[C@@H]2[C@@H](OP(=O)(O)OCC[N+](C)(C)C)C=CC=C(O)O1; bioactivity: antifungal, antibacterial; database ids npatlas:NPA033150
CIML C: SMILES O=C(O1)/C=C/C[C@H](OP(OCC[N+](C)(C)C)(O)=O)/C=C/CCCCCCCCCCCCCCC[C@H]1C; bioactivity: antifungal, antibacterial